MNXR206672: reaction in the MetaNetX namespace

Reaction: FADH2 + (5Z,8Z,11Z,14Z)-eicosatetraenoate + 2 H(+) + O2 = FAD + 14,15-EET + H2O
Mass and charge balanced.
Compounds:
- FADH2 (MNXM1105762; chebi:58307), C27H33N9O15P2, charge -2, SMILES CC1=CC2=C(C=C1C)N(C[C@H](O)[C@H](O)[C@H](O)COP(=O)([O-])OP(=O)([O-])OC[C@H]1O[C@@H](N3C=NC4=C3N=CN=C4N)[C@H](O)[C@@H]1O)C1=C(N2)C(=O)NC(=O)N1
- (5Z,8Z,11Z,14Z)-eicosatetraenoate (MNXM1107770; chebi:32395), C20H31O2, charge -1, SMILES CCCCC/C=C\C/C=C\C/C=C\C/C=C\CCCC(=O)[O-]
- H(+) (MNXM1; mnx:PROTON), H, charge 1, SMILES [H+]
- O2 (MNXM735438; chebi:15379), O2, charge 0, SMILES O=O
- FAD (MNXM1364149; chebi:57692), C27H33N9O15P2, charge 0, SMILES CC1=CC2=C(C=C1C)N(C[C@H](O)[C@H](O)[C@H](O)COP(=O)(O)OP(=O)(O)OC[C@H]1O[C@@H](N3C=NC4=C3N=CN=C4N)[C@H](O)[C@@H]1O)C1=NC(=O)NC(=O)C1=N2
- 14,15-EET (MNXM1560303; vmhM:C14771), C20H31O3, charge -1, SMILES CCCCCC1OC1C/C=C\C/C=C\CC=CCCCC(=O)[O-]
- H2O (WATER; mnx:WATER), H2O, charge 0, SMILES [H]O[H]

The same reaction in each source database:
- VMH RE3289C: O2 + arachidonate + Flavin adenine dinucleotide reduced => Water + Flavin adenine dinucleotide oxidized + 14,15-EET
- VMH RE3289R: O2 + arachidonate + Flavin adenine dinucleotide reduced => Water + Flavin adenine dinucleotide oxidized + 14,15-EET
